Organism: Homo sapiens

Subunits:
DNA nucleotidylexotransferase (DNTT, UniProt P04053), EC 2.7.7.31. Template-independent DNA polymerase which catalyzes the random addition of deoxynucleoside 5'-triphosphate to the 3'-end of a DNA initiator. One of the in vivo functions of this enzyme is the addition of nucleotides at the junction (N region) of rearranged Ig heavy chain and T-cell receptor gene segments during the maturation of B- and T-cells.
Deoxynucleotidyltransferase terminal-interacting protein 2 (DNTTIP2, UniProt Q5QJE6). Regulates the transcriptional activity of DNTT and ESR1. May function as a chromatin remodeling protein.

Enzyme or complex: TDT-TDIF2-core-histone complex